Elloramycin A (cpd09134) in ModelSEED biochemistry

formula C32H36O15, charge 0, mass 660.0; SMILES COC(=O)c1c(O[C@@H]2O[C@@H](C)[C@H](OC)[C@@H](OC)[C@H]2OC)cc2cc3c(c(O)c2c1C)C(=O)[C@]1(OC)C(=O)C=C(OC)[C@@H](O)[C@]1(O)C3=O; InChIKey OYEXGNNKRQPUBW-FJYHMNRNSA-N

Synonyms: elloramycin

KEGG C12381; MetaCyc CPD-16637

Formed in:
- Tetracenomycin F1 => Elloramycin A (rxn04540)
- 8-Demethyltetracenomycin C => Elloramycin A (rxn16197)
- S-Adenosyl-L-methionine + 12-demethyl-elloramycin <=> S-Adenosyl-homocysteine + H+ + Elloramycin A (rxn44490)